EC 1.13.11.9, 2,5-dihydroxypyridine 5,6-dioxygenase (SABIO-RK enzyme)
Other names: 2,5-dihydroxypyridine:oxygen 5,6-oxidoreductase; 2,5-dihydroxypyridine oxygenase; pyridine-2,5-diol dioxygenase; NicX
Class: Oxidoreductases > Acting on single donors with incorporation of molecular oxygen > With incorporation of two atoms of oxygen

Reactions measured:
- H2O + O2 + 2,5-Dihydroxypyridine <-> Formate + Maleamate
- O2 + 2,5-Dihydroxypyridine <-> H+ + N-Formylmaleamate